SynGO synapse annotation of Glra3
GO-CAM causal activity model. Organism: Mus musculus.
Rationale: Reduced facilitation by forskolin of mIPSC-frequency in GLRA3 KO mice. 8/9/2017 Pim - Important to note here is that the basal glycinergic transmission (amplitude) in not negatively affected in KO animals. There are even larger mIPSC-amplitude in Glra3 -/- mice at P15-21. This shows that the GLRA3 is not present in the postsynapse mediating the postsynaptic currents. In contrast, forscolin is shown affect IPSC freq (increased SV release) via GLRA3. - Based on the known transmembrane topology of the protein, the "integral component of ... membrane" term was chosen. Experimental description: p.2: GlyRa3-deficient mice (Harvey et al., 2004) were obtained from a colony that was crossbred with a transgenic line (GlyT2-EGFP) that expresses the Green fluorescent protein (EGFP) under the control of the glycine transporter 2 (GlyT2) (Zeilhofer et al., 2005). Homozygous GlyRa3-deficient mice that express EGFP are fertile. They were maintained as homozygous breeding pairs (Glra3 /) and served as experimental animals. In all experiments, GlyT2-EGFP (Glra3 +/+) mice served as controls. -- Highlighted 07 Aug 2017

Annotated activities:
1. activity of Glra3 [PMID 26851771]
   part of: presynaptic modulation of chemical synaptic transmission (occurs in glycinergic synapse (part of brainstem)) [PMID 26851771]

Gene products: Glra3